AKR1B1 (aldo-keto reductase family 1, member B1 (aldose reductase))
Signalling relations curated in SPIKE. Organism: Homo sapiens.

- Upstream: NFAT5 activates (+) AKR1B1 by transcription regulation [Irarrazabal 2008, PMID 18056707] [Sheikh-Hamad 2004, PMID 15522988]
- Interacts with: PAX7 (Y2H) [PMID 17145710]; HLA-B (Y2H) [PMID 17145710]; TRAF6 (Y2H) [PMID 17145710]; TFE3 (Y2H) [PMID 17145710, 17353931]; MCC (Y2H) [PMID 17145710]; SMAD1 (IP) [PMID 15231748, 16189514]; ZNF253 (Y2H) [PMID 17145710]; DSP (Y2H) [PMID 17145710]; CSMD1 (Y2H) [PMID 17145710]; DST (Y2H) [PMID 17145710]; VHL (Y2H) [PMID 17145710]; IKBKE (Y2H) [PMID 17145710]